PRLR: innate immunity interactions
Curated in InnateDB. Organism: Homo sapiens.

- PRL interacts with PRLR (physical association). x-ray crystallography, PMID 21889455
- PRLR interacts with CISH (physical association; CISH dna). anti tag coimmunoprecipitation, PMID 11713228